L-valine biosynthesis in Caldicellulosiruptor saccharolyticus (strain ATCC 43494 / DSM 8903 / Tp8T 6331)

Class: Amino-acid biosynthesis

Sub-pathway: L-valine from pyruvate
Step 2 of 4: Ketol-acid reductoisomerase (NADP(+)), gene ilvC (Csac_1144), UniProt A4XIL7, EC 1.1.1.86
  (2R)-2,3-dihydroxy-3-methylbutanoate + NADP(+) = (2S)-2-acetolactate + NADPH + H(+) [RHEA:22068]
  (2R,3R)-2,3-dihydroxy-3-methylpentanoate + NADP(+) = (S)-2-ethyl-2-hydroxy-3-oxobutanoate + NADPH + H(+) [RHEA:13493]
  Cofactors: Mg(2+)
  Evidence for the pathway: by sequence model
Step 3 of 4: Dihydroxy-acid dehydratase, gene ilvD (Csac_0836), UniProt A4XHR9, EC 4.2.1.9
  (2R)-2,3-dihydroxy-3-methylbutanoate => 3-methyl-2-oxobutanoate + H2O [RHEA:24809]
  (2R,3R)-2,3-dihydroxy-3-methylpentanoate => (S)-3-methyl-2-oxopentanoate + H2O [RHEA:27694]
  Cofactors: [2Fe-2S] cluster, Mg(2+)
  Function: Functions in the biosynthesis of branched-chain amino acids. Catalyzes the dehydration of (2R,3R)-2,3-dihydroxy-3-methylpentanoate (2,3-dihydroxy-3-methylvalerate) into 2-oxo-3-methylpentanoate (2-oxo-3-methylvalerate) and of (2R)-2,3-dihydroxy-3-methylbutanoate (2,3-dihydroxyisovalerate) into 2-oxo-3-methylbutanoate (2-oxoisovalerate), the penultimate precursor to L-isoleucine and L-valine, respectively.
  Evidence for the pathway: by sequence model
